Regulator: GCN5 (part 1 of 3)
Species: Saccharomyces cerevisiae S288C
Database: Saccharomyces Genome Database
Regulator gene: YGR252W, histone acetyltransferase GCN5

Targets (864):
- ERP2 (YAL007C), Erp2p: chromatin immunoprecipitation-chip, cellular response to heat
- CYS3 (YAL012W), cystathionine gamma-lyase CYS3: chromatin immunoprecipitation-chip, cellular response to heat
- TPD3 (YAL016W), protein phosphatase 2A structural subunit TPD3: chromatin immunoprecipitation-chip, cellular response to heat
- CCR4 (YAL021C), CCR4-NOT core exoribonuclease subunit CCR4: chromatin immunoprecipitation-chip, cellular response to heat
- PMT2 (YAL023C), dolichyl-phosphate-mannose-protein mannosyltransferase PMT2: chromatin immunoprecipitation-chip, cellular response to heat
- LTE1 (YAL024C), mitotic regulator LTE1: chromatin immunoprecipitation-chip, cellular response to heat
- MAK16 (YAL025C), ribosome biosynthesis protein MAK16: chromatin immunoprecipitation-chip, cellular response to heat
- CLN3 (YAL040C), cyclin CLN3: chromatin immunoprecipitation-chip, cellular response to heat
- GPB2 (YAL056W), Gpb2p: chromatin immunoprecipitation-chip, cellular response to heat
- CDC15 (YAR019C), serine/threonine protein kinase CDC15: chromatin immunoprecipitation-chip, cellular response to heat
- YAR064W, uncharacterized protein: chromatin immunoprecipitation-chip, cellular response to heat
- PDR3 (YBL005W), drug-responsive transcription factor PDR3: chromatin immunoprecipitation-chip, cellular response to heat
- SCT1 (YBL011W), bifunctional glycerol-3-phosphate/glycerone-phosphate O-acyltransferase SCT1: chromatin immunoprecipitation-chip, cellular response to heat
- ACH1 (YBL015W), acetyl-CoA hydrolase: chromatin immunoprecipitation-chip, cellular response to heat
- PEP1 (YBL017C), type I sorting receptor: chromatin immunoprecipitation-chip, cellular response to heat
- HAP3 (YBL021C), Hap3p: chromatin immunoprecipitation-chip, cellular response to heat
- YBL029C-A, uncharacterized protein: chromatin immunoprecipitation-chip, cellular response to heat
- STU1 (YBL034C), Stu1p: chromatin immunoprecipitation-chip, cellular response to heat
- PRE7 (YBL041W), proteasome core particle subunit beta 6: chromatin immunoprecipitation-chip, cellular response to heat
- FUI1 (YBL042C), uridine permease: chromatin immunoprecipitation-chip, cellular response to heat
- YBL044W, uncharacterized protein: chromatin immunoprecipitation-chip, cellular response to heat
- PIN4 (YBL051C), Pin4p: chromatin immunoprecipitation-chip, cellular response to heat
- SHP1 (YBL058W), protein phosphatase regulator SHP1: chromatin immunoprecipitation-chip, cellular response to heat
- YEL1 (YBL060W), Arf family guanine nucleotide exchange factor YEL1: chromatin immunoprecipitation-chip, cellular response to heat
- AAR2 (YBL074C), U5 snRNP complex subunit AAR2: chromatin immunoprecipitation-chip, cellular response to heat
- SSA3 (YBL075C), Hsp70 family ATPase SSA3: chromatin immunoprecipitation-chip, cellular response to heat
- ATP1 (YBL099W), F1F0 ATP synthase subunit alpha: chromatin immunoprecipitation-chip, cellular response to heat
- ECM21 (YBL101C), Ecm21p: chromatin immunoprecipitation-chip, cellular response to heat
- PKC1 (YBL105C), protein kinase C: chromatin immunoprecipitation-chip, cellular response to heat
- RCR1 (YBR005W), Rcr1p: chromatin immunoprecipitation-chip, cellular response to heat
- SCO2 (YBR024W), putative thioredoxin peroxidase SCO2: chromatin immunoprecipitation-chip, cellular response to heat
- OLA1 (YBR025C), Obg-like ATPase: chromatin immunoprecipitation-chip, cellular response to heat
- ETR1 (YBR026C), enoyl-: chromatin immunoprecipitation-chip, cellular response to heat
- PDX3 (YBR035C), pyridoxamine-phosphate oxidase PDX3: chromatin immunoprecipitation-chip, cellular response to heat
- CSG2 (YBR036C), mannosylinositol phosphorylceramide synthase regulatory subunit: chromatin immunoprecipitation-chip, cellular response to heat
- YRO2 (YBR054W), Yro2p: chromatin immunoprecipitation-chip, cellular response to heat
- UBP14 (YBR058C), ubiquitin-specific protease UBP14: chromatin immunoprecipitation-chip, cellular response to heat
- TAT1 (YBR069C), amino acid transporter TAT1: chromatin immunoprecipitation-chip, cellular response to heat
- ALG14 (YBR070C), N-acetylglucosaminyldiphosphodolichol N-acetylglucosaminyltransferase anchoring subunit ALG14: chromatin immunoprecipitation-chip, cellular response to heat
- HSP26 (YBR072W), chaperone protein HSP26: chromatin immunoprecipitation-chip, cellular response to heat
- RDH54 (YBR073W), DNA-dependent ATPase RDH54: chromatin immunoprecipitation-chip, cellular response to heat
- UBC4 (YBR082C), E2 ubiquitin-conjugating protein UBC4: chromatin immunoprecipitation-chip, cellular response to heat
- NHP6B (YBR089C-A), high-mobility group nucleosome-binding protein: chromatin immunoprecipitation-chip, cellular response to heat
- FES1 (YBR101C), Hsp70 nucleotide exchange factor FES1: chromatin immunoprecipitation-chip, cellular response to heat
- VID24 (YBR105C), glucose-induced degradation complex subunit VID24: chromatin immunoprecipitation-chip, cellular response to heat
- CMD1 (YBR109C), calmodulin: chromatin immunoprecipitation-chip, cellular response to heat
- TPS1 (YBR126C), alpha,alpha-trehalose-phosphate synthase (UDP-forming) TPS1: chromatin immunoprecipitation-chip, cellular response to heat
- AGP2 (YBR132C), Agp2p: chromatin immunoprecipitation-chip, cellular response to heat
- YBR137W, uncharacterized protein: chromatin immunoprecipitation-chip, cellular response to heat
- ATG42 (YBR139W), carboxypeptidase C: chromatin immunoprecipitation-chip, cellular response to heat
- ADH5 (YBR145W), alcohol dehydrogenase ADH5: chromatin immunoprecipitation-chip, cellular response to heat
- TBS1 (YBR150C), Tbs1p: chromatin immunoprecipitation-chip, cellular response to heat
- RPB5 (YBR154C), DNA-directed RNA polymerase core subunit RPB5: chromatin immunoprecipitation-chip, cellular response to heat
- TOS1 (YBR162C), Tos1p: chromatin immunoprecipitation-chip, cellular response to heat
- YSY6 (YBR162W-A), Ysy6p: chromatin immunoprecipitation-chip, cellular response to heat
- SMY2 (YBR172C), Smy2p: chromatin immunoprecipitation-chip, cellular response to heat
- ECM31 (YBR176W), 3-methyl-2-oxobutanoate hydroxymethyltransferase: chromatin immunoprecipitation-chip, cellular response to heat
- FZO1 (YBR179C), mitofusin: chromatin immunoprecipitation-chip, cellular response to heat
- YBR182C-A, uncharacterized protein: chromatin immunoprecipitation-chip, cellular response to heat
- RIM2 (YBR192W), Rim2p: chromatin immunoprecipitation-chip, cellular response to heat
- MSI1 (YBR195C), Msi1p: chromatin immunoprecipitation-chip, cellular response to heat
- YBR196C-B, uncharacterized protein: chromatin immunoprecipitation-chip, cellular response to heat
- KTR4 (YBR199W), putative mannosyltransferase: chromatin immunoprecipitation-chip, cellular response to heat
- KTR3 (YBR205W), mannosyltransferase KTR3: chromatin immunoprecipitation-chip, cellular response to heat
- AME1 (YBR211C), Ame1p: chromatin immunoprecipitation-chip, cellular response to heat
- SDS24 (YBR214W), Sds24p: chromatin immunoprecipitation-chip, cellular response to heat
- PYC2 (YBR218C), pyruvate carboxylase 2: chromatin immunoprecipitation-chip, cellular response to heat
- PDB1 (YBR221C), pyruvate dehydrogenase (acetyl-transferring) subunit E1 beta: chromatin immunoprecipitation-chip, cellular response to heat
- YBR221W-A, uncharacterized protein: chromatin immunoprecipitation-chip, cellular response to heat
- OM14 (YBR230C), Om14p: chromatin immunoprecipitation-chip, cellular response to heat
- COQ21 (YBR230W-A), Coq21p: chromatin immunoprecipitation-chip, cellular response to heat
- THI2 (YBR240C), Thi2p: chromatin immunoprecipitation-chip, cellular response to heat
- EFM2 (YBR271W), S-adenosylmethionine-dependent methyltransferase: chromatin immunoprecipitation-chip, cellular response to heat
- UBX7 (YBR273C), Ubx7p: chromatin immunoprecipitation-chip, cellular response to heat
- YBR284W, metallo-dependent hydrolase superfamily protein: chromatin immunoprecipitation-chip, cellular response to heat
- HAB1 (YBR285W), Hab1p: chromatin immunoprecipitation-chip, cellular response to heat
- MAL33 (YBR297W), transcription factor MAL33: chromatin immunoprecipitation-chip, cellular response to heat
- STP22 (YCL008C), ubiquitin-binding ESCRT-I subunit protein STP22: chromatin immunoprecipitation-chip, cellular response to heat
- SGF29 (YCL010C), Sgf29p: chromatin immunoprecipitation-chip, cellular response to heat
- HBN1 (YCL026C-B), putative nitroreductase: chromatin immunoprecipitation-chip, cellular response to heat
- FUS1 (YCL027W), Fus1p: chromatin immunoprecipitation-chip, cellular response to heat
- SRO9 (YCL037C), Sro9p: chromatin immunoprecipitation-chip, cellular response to heat
- MGR1 (YCL044C), Mgr1p: chromatin immunoprecipitation-chip, cellular response to heat
- KRR1 (YCL059C), ribosome biosynthesis protein KRR1: chromatin immunoprecipitation-chip, cellular response to heat
- CIT2 (YCR005C), citrate (Si)-synthase CIT2: chromatin immunoprecipitation-chip, cellular response to heat
- PGK1 (YCR012W), phosphoglycerate kinase: chromatin immunoprecipitation-chip, cellular response to heat
- HSP30 (YCR021C), Hsp30p: chromatin immunoprecipitation-chip, cellular response to heat
- YCR023C, uncharacterized protein: chromatin immunoprecipitation-chip, cellular response to heat
- RRP43 (YCR035C), exosome non-catalytic core subunit RRP43: chromatin immunoprecipitation-chip, cellular response to heat
- IMG1 (YCR046C), mitochondrial 54S ribosomal protein bL19m IMG1: chromatin immunoprecipitation-chip, cellular response to heat
- CTR86 (YCR054C), Ctr86p: chromatin immunoprecipitation-chip, cellular response to heat
- ATG15 (YCR068W), triglyceride lipase ATG15: chromatin immunoprecipitation-chip, cellular response to heat
- CPR4 (YCR069W), peptidylprolyl isomerase family protein CPR4: chromatin immunoprecipitation-chip, cellular response to heat
- IMG2 (YCR071C), mitochondrial 54S ribosomal protein mL49 IMG2: chromatin immunoprecipitation-chip, cellular response to heat
- TRX3 (YCR083W), Trx3p: chromatin immunoprecipitation-chip, cellular response to heat
- HMRA1 (YCR097W), Hmra1p: chromatin immunoprecipitation-chip, cellular response to heat
- YCR101C, uncharacterized protein: chromatin immunoprecipitation-chip, cellular response to heat
- YCR102C, uncharacterized protein: chromatin immunoprecipitation-chip, cellular response to heat
- ERP3 (YDL018C), Erp3p: chromatin immunoprecipitation-chip, cellular response to heat
- RPN4 (YDL020C), stress-regulated transcription factor RPN4: chromatin immunoprecipitation-chip, cellular response to heat
- PRM7 (YDL039C), pheromone-regulated protein PRM7: chromatin immunoprecipitation-chip, cellular response to heat
- STP4 (YDL048C), Stp4p: chromatin immunoprecipitation-chip, cellular response to heat
- PSA1 (YDL055C), mannose-1-phosphate guanylyltransferase: chromatin immunoprecipitation-chip, cellular response to heat
- USO1 (YDL058W), Uso1p: chromatin immunoprecipitation-chip, cellular response to heat
- YET3 (YDL072C), Yet3p: chromatin immunoprecipitation-chip, cellular response to heat
- THI3 (YDL080C), branched-chain-2-oxoacid decarboxylase THI3: chromatin immunoprecipitation-chip, cellular response to heat
- SUB2 (YDL084W), ATP-dependent RNA helicase SUB2: chromatin immunoprecipitation-chip, cellular response to heat
- RPN6 (YDL097C), proteasome regulatory particle lid subunit RPN6: chromatin immunoprecipitation-chip, cellular response to heat
- QRI7 (YDL104C), putative N(6)-L-threonylcarbamoyladenine synthase: chromatin immunoprecipitation-chip, cellular response to heat
- PHO2 (YDL106C), Pho2p: chromatin immunoprecipitation-chip, cellular response to heat
- TMA17 (YDL110C), Tma17p: chromatin immunoprecipitation-chip, cellular response to heat
- YDL124W, aldo-keto reductase superfamily protein: chromatin immunoprecipitation-chip, cellular response to heat
- HNT1 (YDL125C), adenosine 5'-monophosphoramidase: chromatin immunoprecipitation-chip, cellular response to heat
- CDC48 (YDL126C), AAA family ATPase CDC48: chromatin immunoprecipitation-chip, cellular response to heat
- YDL129W, uncharacterized protein: chromatin immunoprecipitation-chip, cellular response to heat
- SRF1 (YDL133W), phospholipase D regulator: chromatin immunoprecipitation-chip, cellular response to heat
- ARF2 (YDL137W), Arf family GTPase ARF2: chromatin immunoprecipitation-chip, cellular response to heat
- RPN5 (YDL147W), proteasome regulatory particle lid subunit RPN5: chromatin immunoprecipitation-chip, cellular response to heat
- DMO2 (YDL157C), Dmo2p: chromatin immunoprecipitation-chip, cellular response to heat
- PAR32 (YDL173W), Par32p: chromatin immunoprecipitation-chip, cellular response to heat
- AIT1 (YDL180W), Ait1p: chromatin immunoprecipitation-chip, cellular response to heat
- LYS20 (YDL182W), homocitrate synthase LYS20: chromatin immunoprecipitation-chip, cellular response to heat
- RPL41A (YDL184C), 60S ribosomal protein eL41 RPL41A: chromatin immunoprecipitation-chip, cellular response to heat
- SEC31 (YDL195W), Sec31p: chromatin immunoprecipitation-chip, cellular response to heat
- ASF2 (YDL197C), Asf2p: chromatin immunoprecipitation-chip, cellular response to heat
- GGC1 (YDL198C), Ggc1p: chromatin immunoprecipitation-chip, cellular response to heat
- YDL199C, uncharacterized protein: chromatin immunoprecipitation-chip, cellular response to heat
- RTN2 (YDL204W), Rtn2p: chromatin immunoprecipitation-chip, cellular response to heat
- SHR3 (YDL212W), Shr3p: chromatin immunoprecipitation-chip, cellular response to heat
- GDH2 (YDL215C), glutamate dehydrogenase (NAD(+)): chromatin immunoprecipitation-chip, cellular response to heat
- TIM22 (YDL217C), translocation channel protein TIM22: chromatin immunoprecipitation-chip, cellular response to heat
- PHO13 (YDL236W), 4-nitrophenylphosphatase: chromatin immunoprecipitation-chip, cellular response to heat
- ADY3 (YDL239C), Ady3p: chromatin immunoprecipitation-chip, cellular response to heat
- YDL241W, uncharacterized protein: chromatin immunoprecipitation-chip, cellular response to heat
- RCR2 (YDR003W), Rcr2p: chromatin immunoprecipitation-chip, cellular response to heat
- YDR003W-A, uncharacterized protein: chromatin immunoprecipitation-chip, cellular response to heat
- ATG31 (YDR022C), Atg31p: chromatin immunoprecipitation-chip, cellular response to heat
- VPS54 (YDR027C), Vps54p: chromatin immunoprecipitation-chip, cellular response to heat
- KRS1 (YDR037W), lysine--tRNA ligase KRS1: chromatin immunoprecipitation-chip, cellular response to heat
- RSM10 (YDR041W), mitochondrial 37S ribosomal protein uS10m RSM10: chromatin immunoprecipitation-chip, cellular response to heat
- TPI1 (YDR050C), triose-phosphate isomerase TPI1: chromatin immunoprecipitation-chip, cellular response to heat
- CDC34 (YDR054C), SCF E2 ubiquitin-protein ligase catalytic subunit CDC34: chromatin immunoprecipitation-chip, cellular response to heat
- DOS2 (YDR068W), Dos2p: chromatin immunoprecipitation-chip, cellular response to heat
- TPS2 (YDR074W), trehalose-phosphatase TPS2: chromatin immunoprecipitation-chip, cellular response to heat
- TFB5 (YDR079C-A), TFIIH complex subunit TFB5: chromatin immunoprecipitation-chip, cellular response to heat
- TRS85 (YDR108W), Trs85p: chromatin immunoprecipitation-chip, cellular response to heat
- INO2 (YDR123C), Ino2p: chromatin immunoprecipitation-chip, cellular response to heat
- ARO1 (YDR127W), pentafunctional protein ARO1p: chromatin immunoprecipitation-chip, cellular response to heat
- SAC6 (YDR129C), fimbrin: chromatin immunoprecipitation-chip, cellular response to heat
- HPR1 (YDR138W), Hpr1p: chromatin immunoprecipitation-chip, cellular response to heat
- RUB1 (YDR139C), NEDD8 family protein RUB1: chromatin immunoprecipitation-chip, cellular response to heat
- SWI5 (YDR146C), DNA-binding transcription factor SWI5: chromatin immunoprecipitation-chip, cellular response to heat
- CTH1 (YDR151C), putative mRNA-binding protein CTH1: chromatin immunoprecipitation-chip, cellular response to heat
- GIR2 (YDR152W), Gir2p: chromatin immunoprecipitation-chip, cellular response to heat
- ENT5 (YDR153C), Ent5p: chromatin immunoprecipitation-chip, cellular response to heat
- CPR1 (YDR155C), peptidylprolyl isomerase CPR1: chromatin immunoprecipitation-chip, cellular response to heat
- RPA14 (YDR156W), DNA-directed RNA polymerase I subunit RPA14: chromatin immunoprecipitation-chip, cellular response to heat
- HOM2 (YDR158W), aspartate-semialdehyde dehydrogenase: chromatin immunoprecipitation-chip, cellular response to heat
- SSY1 (YDR160W), Ssy1p: chromatin immunoprecipitation-chip, cellular response to heat
- CDC37 (YDR168W), Hsp90 co-chaperone CDC37: chromatin immunoprecipitation-chip, cellular response to heat
- HSP42 (YDR171W), heat shock protein HSP42: chromatin immunoprecipitation-chip, cellular response to heat
- SUP35 (YDR172W), translation termination factor GTPase eRF3: chromatin immunoprecipitation-chip, cellular response to heat
- HMO1 (YDR174W), Hmo1p: chromatin immunoprecipitation-chip, cellular response to heat
- RSM24 (YDR175C), mitochondrial 37S ribosomal protein mS35 RSM24: chromatin immunoprecipitation-chip, cellular response to heat
- SDH4 (YDR178W), succinate dehydrogenase membrane anchor subunit SDH4: chromatin immunoprecipitation-chip, cellular response to heat
- SLY1 (YDR189W), syntaxin-binding protein: chromatin immunoprecipitation-chip, cellular response to heat
- CBS2 (YDR197W), Cbs2p: chromatin immunoprecipitation-chip, cellular response to heat
- RAV2 (YDR202C), Rav2p: chromatin immunoprecipitation-chip, cellular response to heat
- COQ4 (YDR204W), ubiquinone biosynthesis protein COQ4: chromatin immunoprecipitation-chip, cellular response to heat
- MSS4 (YDR208W), 1-phosphatidylinositol-4-phosphate 5-kinase: chromatin immunoprecipitation-chip, cellular response to heat
- AHA1 (YDR214W), Aha1p: chromatin immunoprecipitation-chip, cellular response to heat
- SIR4 (YDR227W), chromatin-silencing protein SIR4: chromatin immunoprecipitation-chip, cellular response to heat
- COX20 (YDR231C), Cox20p: chromatin immunoprecipitation-chip, cellular response to heat
- RTN1 (YDR233C), Rtn1p: chromatin immunoprecipitation-chip, cellular response to heat
- LYS4 (YDR234W), homoaconitate hydratase LYS4: chromatin immunoprecipitation-chip, cellular response to heat
- MRPL7 (YDR237W), mitochondrial 54S ribosomal protein uL5m MRPL7: chromatin immunoprecipitation-chip, cellular response to heat
- PRP28 (YDR243C), mRNA splicing protein PRP28: chromatin immunoprecipitation-chip, cellular response to heat
- YDR246W-A, uncharacterized protein: chromatin immunoprecipitation-chip, cellular response to heat
- YDR249C, uncharacterized protein: chromatin immunoprecipitation-chip, cellular response to heat
- EXG2 (YDR261C), glucan exo-1,3-beta-glucosidase: chromatin immunoprecipitation-chip, cellular response to heat
- AKR1 (YDR264C), palmitoyltransferase AKR1: chromatin immunoprecipitation-chip, cellular response to heat
- DON1 (YDR273W), Don1p: chromatin immunoprecipitation-chip, cellular response to heat
- PMP3 (YDR276C), Pmp3p: chromatin immunoprecipitation-chip, cellular response to heat
- RTT103 (YDR289C), Rtt103p: chromatin immunoprecipitation-chip, cellular response to heat
- GPI11 (YDR302W), mannose-ethanolamine phosphotransferase GPI11: chromatin immunoprecipitation-chip, cellular response to heat
- GIC2 (YDR309C), Gic2p: chromatin immunoprecipitation-chip, cellular response to heat
- SSF2 (YDR312W), rRNA-binding ribosome biosynthesis protein: chromatin immunoprecipitation-chip, cellular response to heat
- UBX5 (YDR330W), DNA protein crosslink repair co-factor UBX5: chromatin immunoprecipitation-chip, cellular response to heat
- YDR338C, uncharacterized protein: chromatin immunoprecipitation-chip, cellular response to heat
- HXT3 (YDR345C), hexose transporter HXT3: chromatin immunoprecipitation-chip, cellular response to heat
- TRR1 (YDR353W), thioredoxin-disulfide reductase TRR1: chromatin immunoprecipitation-chip, cellular response to heat
- EAF1 (YDR359C), Eaf1p: chromatin immunoprecipitation-chip, cellular response to heat
- ESF1 (YDR365C), pre-rRNA-processing protein ESF1: chromatin immunoprecipitation-chip, cellular response to heat
- PHO92 (YDR374C), mRNA-binding phosphate metabolism regulator: chromatin immunoprecipitation-chip, cellular response to heat
- BCS1 (YDR375C), bifunctional AAA family ATPase chaperone/translocase BCS1: chromatin immunoprecipitation-chip, cellular response to heat
- ARH1 (YDR376W), NADPH-adrenodoxin reductase: chromatin immunoprecipitation-chip, cellular response to heat
- SDH6 (YDR379C-A), Sdh6p: chromatin immunoprecipitation-chip, cellular response to heat
- ARO10 (YDR380W), phenylpyruvate decarboxylase ARO10: chromatin immunoprecipitation-chip, cellular response to heat
- NKP1 (YDR383C), Nkp1p: chromatin immunoprecipitation-chip, cellular response to heat
- ATO3 (YDR384C), putative ammonium permease ATO3: chromatin immunoprecipitation-chip, cellular response to heat
- RVS167 (YDR388W), amphiphysin: chromatin immunoprecipitation-chip, cellular response to heat
- SHE9 (YDR393W), She9p: chromatin immunoprecipitation-chip, cellular response to heat
- RPT3 (YDR394W), proteasome regulatory particle base subunit RPT3: chromatin immunoprecipitation-chip, cellular response to heat
- PDR15 (YDR406W), ATP-binding cassette multidrug transporter PDR15: chromatin immunoprecipitation-chip, cellular response to heat
- TRS120 (YDR407C), TRAPPII-specific subunit TRS120: chromatin immunoprecipitation-chip, cellular response to heat
- SIZ1 (YDR409W), SUMO ligase SIZ1: chromatin immunoprecipitation-chip, cellular response to heat
- STE14 (YDR410C), protein-S-isoprenylcysteine carboxyl O-methyltransferase: chromatin immunoprecipitation-chip, cellular response to heat
- SIP1 (YDR422C), Sip1p: chromatin immunoprecipitation-chip, cellular response to heat
- RPN9 (YDR427W), proteasome regulatory particle lid subunit RPN9: chromatin immunoprecipitation-chip, cellular response to heat
- RPS18A (YDR450W), 40S ribosomal protein uS13 RPS18A: chromatin immunoprecipitation-chip, cellular response to heat
- MRPL28 (YDR462W), mitochondrial 54S ribosomal protein mL40 MRPL28: chromatin immunoprecipitation-chip, cellular response to heat
- JIP4 (YDR475C), Jip4p: chromatin immunoprecipitation-chip, cellular response to heat
- YDR476C, uncharacterized protein: chromatin immunoprecipitation-chip, cellular response to heat
- PKH1 (YDR490C), serine/threonine protein kinase PKH1: chromatin immunoprecipitation-chip, cellular response to heat
- GIN4 (YDR507C), protein kinase GIN4: chromatin immunoprecipitation-chip, cellular response to heat
- GNP1 (YDR508C), glutamine permease GNP1: chromatin immunoprecipitation-chip, cellular response to heat
- SMT3 (YDR510W), SUMO family protein SMT3: chromatin immunoprecipitation-chip, cellular response to heat
- EMI2 (YDR516C), putative glucokinase: chromatin immunoprecipitation-chip, cellular response to heat
- EUG1 (YDR518W), protein disulfide isomerase EUG1: chromatin immunoprecipitation-chip, cellular response to heat
- GLC3 (YEL011W), 1,4-alpha-glucan branching enzyme: chromatin immunoprecipitation-chip, cellular response to heat
- PMP2 (YEL017C-A), proteolipid ATPase: chromatin immunoprecipitation-chip, cellular response to heat
- GTT3 (YEL017W), Gtt3p: chromatin immunoprecipitation-chip, cellular response to heat
- SPF1 (YEL031W), ion-transporting P-type ATPase SPF1: chromatin immunoprecipitation-chip, cellular response to heat
- MCM3 (YEL032W), MCM DNA helicase complex subunit MCM3: chromatin immunoprecipitation-chip, cellular response to heat
- HYP2 (YEL034W), translation elongation factor eIF-5A: chromatin immunoprecipitation-chip, cellular response to heat
- UTR5 (YEL035C), Utr5p: chromatin immunoprecipitation-chip, cellular response to heat
- IES6 (YEL044W), Ies6p: chromatin immunoprecipitation-chip, cellular response to heat
- NPR2 (YEL062W), nitrogen permease regulating protein NPR2: chromatin immunoprecipitation-chip, cellular response to heat
- SIT1 (YEL065W), siderophore transporter: chromatin immunoprecipitation-chip, cellular response to heat
- DLD3 (YEL071W), D-lactate dehydrogenase: chromatin immunoprecipitation-chip, cellular response to heat
- RMD6 (YEL072W), Rmd6p: chromatin immunoprecipitation-chip, cellular response to heat
- MNN1 (YER001W), alpha-1,3-mannosyltransferase MNN1: chromatin immunoprecipitation-chip, cellular response to heat
- YND1 (YER005W), apyrase: chromatin immunoprecipitation-chip, cellular response to heat
- SEC3 (YER008C), GTP-Rho binding exocyst subunit SEC3: chromatin immunoprecipitation-chip, cellular response to heat
- PRE1 (YER012W), proteasome core particle subunit beta 4: chromatin immunoprecipitation-chip, cellular response to heat
- BUD25 (YER014C-A), Bud25p: chromatin immunoprecipitation-chip, cellular response to heat
- PRO3 (YER023W), pyrroline-5-carboxylate reductase: chromatin immunoprecipitation-chip, cellular response to heat
- MIG3 (YER028C), Mig3p: chromatin immunoprecipitation-chip, cellular response to heat
- YPT31 (YER031C), Rab family GTPase YPT31: chromatin immunoprecipitation-chip, cellular response to heat
- EDC2 (YER035W), Edc2p: chromatin immunoprecipitation-chip, cellular response to heat
- ARB1 (YER036C), ATP-binding cassette family ATPase ARB1: chromatin immunoprecipitation-chip, cellular response to heat
- CAJ1 (YER048C), Caj1p: chromatin immunoprecipitation-chip, cellular response to heat
- YER053C-A, uncharacterized protein: chromatin immunoprecipitation-chip, cellular response to heat
- HMF1 (YER057C), putative isoleucine biosynthesis protein HMF1: chromatin immunoprecipitation-chip, cellular response to heat
- PET117 (YER058W), Pet117p: chromatin immunoprecipitation-chip, cellular response to heat
- GPP2 (YER062C), glycerol-1-phosphatase GPP2: chromatin immunoprecipitation-chip, cellular response to heat
- THO1 (YER063W), Tho1p: chromatin immunoprecipitation-chip, cellular response to heat
- VHR2 (YER064C), Vhr2p: chromatin immunoprecipitation-chip, cellular response to heat
- PTP3 (YER075C), tyrosine protein phosphatase PTP3: chromatin immunoprecipitation-chip, cellular response to heat
- DOT6 (YER088C), Dot6p: chromatin immunoprecipitation-chip, cellular response to heat
- TSC11 (YER093C), TORC2 complex subunit TSC11: chromatin immunoprecipitation-chip, cellular response to heat
- SSA4 (YER103W), Hsp70 family chaperone SSA4: chromatin immunoprecipitation-chip, cellular response to heat
- LSM4 (YER112W), U6 snRNA complex subunit LSM4: chromatin immunoprecipitation-chip, cellular response to heat
- SCS2 (YER120W), phosphatidylinositol-binding protein SCS2: chromatin immunoprecipitation-chip, cellular response to heat
- GLC7 (YER133W), type 1 serine/threonine-protein phosphatase catalytic subunit GLC7: chromatin immunoprecipitation-chip, cellular response to heat
- YER134C, Mg-dependent acid phosphatase: chromatin immunoprecipitation-chip, cellular response to heat
- PEA2 (YER149C), Pea2p: chromatin immunoprecipitation-chip, cellular response to heat
- SPI1 (YER150W), Spi1p: chromatin immunoprecipitation-chip, cellular response to heat
- YER152C, 2-aminoadipate transaminase: chromatin immunoprecipitation-chip, cellular response to heat
- PET122 (YER153C), Pet122p: chromatin immunoprecipitation-chip, cellular response to heat
- CHD1 (YER164W), chromatin-remodeling ATPase CHD1: chromatin immunoprecipitation-chip, cellular response to heat
- PDA1 (YER178W), pyruvate dehydrogenase (acetyl-transferring) subunit E1 alpha: chromatin immunoprecipitation-chip, cellular response to heat
- DMC1 (YER179W), recombinase DMC1: chromatin immunoprecipitation-chip, cellular response to heat
- HSP12 (YFL014W), lipid-binding protein HSP12: chromatin immunoprecipitation-chip, cellular response to heat
- SMX2 (YFL017W-A), mRNA splicing protein SMX2: chromatin immunoprecipitation-chip, cellular response to heat
- BUD27 (YFL023W), prefoldin-like protein: chromatin immunoprecipitation-chip, cellular response to heat
- EPL1 (YFL024C), Epl1p: chromatin immunoprecipitation-chip, cellular response to heat
- AGX1 (YFL030W), alanine--glyoxylate transaminase: chromatin immunoprecipitation-chip, cellular response to heat
- RPL22B (YFL034C-A), 60S ribosomal protein eL22 RPL22B: chromatin immunoprecipitation-chip, cellular response to heat
- MOB2 (YFL034C-B), Mob2p: chromatin immunoprecipitation-chip, cellular response to heat
- ACT1 (YFL039C), actin: chromatin immunoprecipitation-chip, cellular response to heat
- YFL041W-A, uncharacterized protein: chromatin immunoprecipitation-chip, cellular response to heat
- SEC53 (YFL045C), phosphomannomutase SEC53: chromatin immunoprecipitation-chip, cellular response to heat
- RGD2 (YFL047W), GTPase-activating protein RGD2: chromatin immunoprecipitation-chip, cellular response to heat
- ALR2 (YFL050C), putative Mg(2+) transporter ALR2: chromatin immunoprecipitation-chip, cellular response to heat
- DDI2 (YFL061W), cyanamide hydratase: chromatin immunoprecipitation-chip, cellular response to heat
- COS4 (YFL062W), Cos4p: chromatin immunoprecipitation-chip, cellular response to heat
- NIC96 (YFR002W), linker nucleoporin NIC96: chromatin immunoprecipitation-chip, cellular response to heat
- SAD1 (YFR005C), mRNA splicing protein SAD1: chromatin immunoprecipitation-chip, cellular response to heat
- YFR006W, putative Xaa-Pro dipeptidase: chromatin immunoprecipitation-chip, cellular response to heat
- YFH7 (YFR007W), Yfh7p: chromatin immunoprecipitation-chip, cellular response to heat
- IGD1 (YFR017C), Igd1p: chromatin immunoprecipitation-chip, cellular response to heat
- RSC8 (YFR037C), Rsc8p: chromatin immunoprecipitation-chip, cellular response to heat
- DUG1 (YFR044C), metallodipeptidase: chromatin immunoprecipitation-chip, cellular response to heat
- CNN1 (YFR046C), centromere-binding protein CNN1: chromatin immunoprecipitation-chip, cellular response to heat
- YMR31 (YFR049W), alpha-ketoglutarate dehydrogenase subunit KGD4: chromatin immunoprecipitation-chip, cellular response to heat
